Reaction: UDP + H(+) + Core2 = UDP-N-acetyl-alpha-D-glucosamine + Core1
Mass and charge balanced.
Compounds:
- UDP (MNXM1102128; chebi:58223), C9H11N2O12P2, charge -3, SMILES O=C1C=CN([C@@H]2O[C@H](COP(=O)([O-])OP(=O)([O-])[O-])[C@@H](O)[C@H]2O)C(=O)N1
- H(+) (MNXM1; mnx:PROTON), H, charge 1, SMILES [H+]
- Core2 (MNXM744296; seedM:cpd36802), C25H41N3O17*3, charge 1, SMILES [*][NH2+][C@H](C([*])=O)C([*])O[C@H]1O[C@H](CO[C@@H]2O[C@H](CO)[C@@H](O)[C@H](O)[C@H]2NC(C)=O)[C@H](O)[C@H](O[C@@H]2O[C@H](CO)[C@H](O)[C@H](O)[C@H]2O)[C@H]1NC(C)=O
- UDP-N-acetyl-alpha-D-glucosamine (MNXM1104529; chebi:57705), C17H25N3O17P2, charge -2, SMILES CC(=O)N[C@H]1[C@@H](OP(=O)([O-])OP(=O)([O-])OC[C@H]2O[C@@H](N3C=CC(=O)NC3=O)[C@H](O)[C@@H]2O)O[C@H](CO)[C@@H](O)[C@@H]1O
- Core1 (MNXM744370; seedM:cpd37158), C17H28N2O12*3, charge 1, SMILES [*][NH2+][C@H](C([*])=O)C([*])O[C@H]1O[C@H](CO)[C@H](O)[C@H](O[C@@H]2O[C@H](CO)[C@H](O)[C@H](O)[C@H]2O)[C@H]1NC(C)=O

The same reaction in each source database:
- ModelSEED: UDP-N-acetylglucosamine + Core1 = UDP + Core2

Names: beta-1,3-galactosyl-O-glycosyl-glycoprotein beta-1,6-N-acetylglucosaminyltransferase
EC numbers: 2.4.1.102 (beta-1,3-galactosyl-O-glycosyl-glycoprotein beta-1,6-N-acetylglucosaminyltransferase)
Source identifiers: ModelSEED rxn40802
MetaNetX MNXR183675
